# 2-hydroxy-6-oxonona-2,4-diene-1,9-dioate succinylhydrolase
KEGG reaction R02603

Equation:
2-Hydroxy-2,4-pentadienoate + Succinate <=> 2-Hydroxy-6-oxonona-2,4-diene-1,9-dioate + H2O

Compounds:
- H2O (C00001, H2O)
- Succinate (C00042, C4H6O4)
- 2-Hydroxy-2,4-pentadienoate (C00596, C5H6O3)
- 2-Hydroxy-6-oxonona-2,4-diene-1,9-dioate (C04479, C9H10O6)

Substrate-product pairs:
- Succinate / 2-Hydroxy-6-oxonona-2,4-diene-1,9-dioate (RC00752)
- 2-Hydroxy-2,4-pentadienoate / 2-Hydroxy-6-oxonona-2,4-diene-1,9-dioate (RC00753)

Pathways:
- Phenylalanine metabolism (map00360)
- Metabolic pathways (map01100)
- Microbial metabolism in diverse environments (map01120)
- Degradation of aromatic compounds (map01220)

Enzymes:
- 2-hydroxy-6-oxonona-2,4-dienedioate hydrolase (EC 3.7.1.14)

Orthologs:
- 2-hydroxy-6-oxonona-2,4-dienedioate hydrolase (mhpC, K05714): E. coli mhpC

Cross-references:
- RHEA: 24792 34190
